MNXR120818: reaction in the MetaNetX namespace

Reaction: S-adenosyl-L-homocysteine (MNXM1102167) + methylparaben (MNXM61797) = S-adenosyl-L-methionine (MNXM1363767) + 4-hydroxybenzoate (MNXM164)
Mass and charge balanced.
Compounds:
- S-adenosyl-L-homocysteine (MNXM1102167; chebi:57856), C14H20N6O5S, charge 0, SMILES NC1=NC=NC2=C1N=CN2[C@@H]1O[C@H](CSCC[C@H]([NH3+])C(=O)[O-])[C@@H](O)[C@H]1O
- methylparaben (MNXM61797; chebi:31835), C8H8O3, charge 0, SMILES COC(=O)C1=CC=C(O)C=C1
- S-adenosyl-L-methionine (MNXM1363767; chebi:59789), C15H23N6O5S, charge 1, SMILES C[S+](CC[C@H]([NH3+])C(=O)[O-])C[C@H]1O[C@@H](N2C=NC3=C2N=CN=C3N)[C@H](O)[C@@H]1O
- 4-hydroxybenzoate (MNXM164; chebi:17879), C7H5O3, charge -1, SMILES O=C([O-])C1=CC=C(O)C=C1
EC numbers: 2.1.1.M17

The same reaction in each source database:
- MetaCyc RXN-17303: S-adenosyl-L-methionine + 4-hydroxybenzoate => S-adenosyl-L-homocysteine + methylparaben
- ModelSEED rxn47363: S-Adenosyl-L-methionine + 4-Hydroxybenzoate = S-Adenosyl-homocysteine + 4-hydroxybenzoate methyl ester
